Netrin mediated repulsion signals

Organism: Homo sapiens
Source: Reactome R-HSA-418886

Parent pathway: Netrin-1 signaling

Unc5 netrin receptors mediate repellent responses to netrin. Four Unc5 members have been found in humans: Unc5A, B, C and D. Different studies have suggested that long-range repulsion to netrin requires the cooperation of Unc5 and DCC, but that Unc5 without DCC is sufficient for short-range repulsion. The binding of netrin to Unc5 triggers the phosphorylation of Unc5 in its ZU-5 domain. Several proteins have been proposed to interact with Unc5 family members in mediating a repellent response, including tyrosine phosphatase Shp2, the F-actin anti-capping protein Mena, and ankyrin.

Steps in order:

(1) UNC-5 binds Netrin-1
UNC-5 receptors interact with netrins and mediate the short-range repulsion signal. The extracellular Ig domains of Unc5 bind netrin.
Reaction: NTN1 [extracellular region] + UNC5 [plasma membrane] -> NTN1:UNC5 [plasma membrane]
Where:
  UNC5 = any of UNC5A, UNC5B, UNC5C, UNC5D
  NTN1:UNC5 = complex of NTN1, UNC5
References, PMID: 12810718, 25123307, 15574733, 15960985
Next: step 2

(2) DCC heterodimerizes with UNC-5:Netrin-1
UNC-5 uses DCC as a co-receptor and binds to the DCC P1 domain with its DB domain to repel axons at low netrin concentration. It is generally thought that UNC5 receptor alone transduces short range signals whereas DCC-Unc5 complex transduces long range signals important for neuron migration, neurite growth and axon repulsion.
Reaction: NTN1:UNC5 + DCC -> DCC:NTN1:UNC5
Compartment: plasma membrane
Where:
  DCC:NTN1:UNC5 = complex of NTN1:UNC5, DCC
References, PMID: 12810718, 25123307, 15960985
Next: step 3

(3) Phosphorylation of Unc5C
Multiple sites on UNC5C are phosphorylated after NTN1 (netrin-1) stimulation. An activated SRC tyrosine kinase induces phosphorylation of UNC5C at multiple cytoplasmic tyrosine residues including highly-conserved residues 449, 454, 568, 649 and 667. Phosphorylation of these residues creates potential binding sites for cytoplasmic signaling proteins.
Reaction: DCC:NTN1:UNC5C [plasma membrane] + ATP [cytosol] -> ADP [cytosol] + DCC:NTN1:p-5Y-UNC5C [plasma membrane]
Catalyst: MyrG-p-Y419-SRC [plasma membrane], protein tyrosine kinase activity (active unit: MyrG-p-Y419-SRC) (EC 2.7.10.2)
Where:
  DCC:NTN1:UNC5C = complex of DCC, NTN1:UNC5C
  NTN1:UNC5C = complex of UNC5C, NTN1
  DCC:NTN1:p-5Y-UNC5C = complex of DCC, NTN1:p-5Y-UNC5C
  NTN1:p-5Y-UNC5C = complex of p-5Y-UNC5C, NTN1
  p-5Y-UNC5C: with O4'-phospho-L-tyrosine at 568, O4'-phospho-L-tyrosine at 449, O4'-phospho-L-tyrosine at 454, O4'-phospho-L-tyrosine at 649, O4'-phospho-L-tyrosine at 667
  MyrG-p-Y419-SRC: with N-myristoylglycine at 2, O4'-phospho-L-tyrosine at 419
References, PMID: 11533026
Next: step 4

(4) Shp2 binds pUnc5C
PTPN11 (SHP2) is recruited to the phosphorylated UNC5C receptor after netrin-1 (NTN1) stimulation, in a fashion that requires binding of the PTPN11 SH2 domains to the Tyr568 (Y568) phosphorylated motif. The functional significance of the UNC5C- PTPN11 interaction has not been reported. PTPN11 might negatively regulate tyrosine phosphorylation of UNC5C receptor, facilitating resensitization of the receptor to the netrin-1 signal.
Reaction: DCC:NTN1:p-5Y-UNC5C [plasma membrane] + PTPN11 [cytosol] -> Netrin1:pUnc5C:DCC:Shp2 [plasma membrane]
Where:
  Netrin1:pUnc5C:DCC:Shp2 = complex of DCC:NTN1:p-5Y-UNC5C, PTPN11
References, PMID: 11533026

Participating genes (8): DCC, NTN1, PTPN11, SRC, UNC5A, UNC5B, UNC5C, UNC5D